A KEGG reference pathway (all organisms)

Reactions
* Dichloromethane => Formaldehyde. Reaction R00603: Dichloromethane + H2O <=> Formaldehyde + 2 Hydrochloric acid [EC 4.5.1.3]. Catalysed by dichloromethane dehalogenase (dcmA, K17070).
* Formaldehyde => Formate. Reaction R00604: Formaldehyde + NAD+ + H2O <=> Formate + NADH + H+ [EC 1.2.1.46]. Catalysed by glutathione-independent formaldehyde dehydrogenase (fdhA, K00148).
* Formaldehyde => Formate. Reaction R00614: 2 Formaldehyde + H2O <=> Formate + Methanol [EC 1.2.98.1]. Catalysed by formaldehyde dismutase / methanol dehydrogenase (mdo, K17067); formaldehyde dismutase (fdm, K17068).
* 1,2-Dichloroethane => 2-Chloroethanol. Reaction R05284: 1,2-Dichloroethane + H2O <=> 2-Chloroethanol + Hydrochloric acid [EC 3.8.1.5]. Catalysed by haloalkane dehalogenase (dhaA, K01563).
* 2-Chloroethanol => Chloroacetaldehyde. Reaction R05285: 2-Chloroethanol + 2 Ferricytochrome c <=> Chloroacetaldehyde + 2 Ferrocytochrome c + 2 H+ [EC 1.1.2.8]. Catalysed by alcohol dehydrogenase (cytochrome c) (exaA, K00114).
* Chloroacetaldehyde => Chloroacetic acid. Reaction R05286: Chloroacetaldehyde + NAD+ + H2O <=> Chloroacetic acid + NADH + H+ [EC 1.2.1.3]. Catalysed by aldehyde dehydrogenase (NAD+) (ALDH, K00128). Genes: human ALDH2, ALDH1B1, ALDH3A2; budding yeast ALD5, HFD1, ALD3, ALD2, ALD4, ALD6; Arabidopsis ALDH2B7, ALDH3H1, ALDH2B4, ALDH22A1, ALDH3I1, ALDH3F1.
* Chloroacetic acid => Glycolate. Reaction R05287: Chloroacetic acid + H2O <=> Glycolate + Hydrochloric acid [EC 3.8.1.2, 3.8.1.3]. Catalysed by 2-haloacid dehalogenase (K01560); haloacetate dehalogenase (dehH, K01561).
* 2-Chloroethanol => Chloroacetaldehyde. Reaction R09128: 2-Chloroethanol + 2 Ferricytochrome cL <=> Chloroacetaldehyde + 2 Ferrocytochrome cL + 2 H+ [EC 1.1.2.7]. Catalysed by methanol dehydrogenase (cytochrome c) subunit 1 (mdh1, mxaF, K14028); methanol dehydrogenase (cytochrome c) subunit 2 (mdh2, mxaI, K14029).
* trans-1,3-Dichloropropene => trans-3-Chloro-2-propene-1-ol. Reaction R05367: trans-1,3-Dichloropropene + H2O <=> trans-3-Chloro-2-propene-1-ol + Hydrochloric acid [EC 3.8.1.5]. Catalysed by haloalkane dehalogenase (dhaA, K01563).
* trans-3-Chloro-2-propene-1-ol => trans-3-Chloroallyl aldehyde. Reaction R05233: trans-3-Chloro-2-propene-1-ol + NAD+ <=> trans-3-Chloroallyl aldehyde + NADH + H+ [EC 1.1.1.1]. Catalysed by S-(hydroxymethyl)glutathione dehydrogenase / alcohol dehydrogenase (frmA, ADH5, K00121); acetaldehyde dehydrogenase / alcohol dehydrogenase (adhE, K04072); alcohol dehydrogenase, propanol-preferring (adhP, K13953); alcohol dehydrogenase (yiaY, K13954). Genes: human ADH5; budding yeast SFA1, ADH5, ADH3, ADH2, ADH1, ADH4; Arabidopsis AT1G22430, AT1G22440, AT4G22110, AT5G42250, HOT5; E. coli frmA, adhE, adhP, yiaY.
* trans-3-Chloroallyl aldehyde => trans-3-Chloroacrylic acid. Reaction R05237: trans-3-Chloroallyl aldehyde + H2O <=> trans-3-Chloroacrylic acid + 2 H+ [EC 1.2.1.3]. Catalysed by aldehyde dehydrogenase (NAD+) (ALDH, K00128). Genes: human ALDH2, ALDH1B1, ALDH3A2; budding yeast ALD5, HFD1, ALD3, ALD2, ALD4, ALD6; Arabidopsis ALDH2B7, ALDH3H1, ALDH2B4, ALDH22A1, ALDH3I1, ALDH3F1.
* trans-3-Chloroacrylic acid => 3-Oxopropanoate. Reaction R05371: trans-3-Chloroacrylic acid + H2O <=> Hydrochloric acid + 3-Oxopropanoate [EC 3.8.1.-]. Catalysed by alpha-subunit of trans-3-chloroacrylic acid dehalogenase (caaD1, K14419); beta-subunit of trans-3-chloroacrylic acid dehalogenase (caaD2, K14420).
* 3-Oxopropanoate => Acetaldehyde. Reaction R06973: 3-Oxopropanoate <=> Acetaldehyde + CO2 [EC 4.2.1.155, 4.1.1.-]. Catalysed by malonate semialdehyde decarboxylase (msaD, K14422).
* cis-1,3-Dichloropropene => cis-3-Chloro-2-propene-1-ol. Reaction R05368: cis-1,3-Dichloropropene + H2O <=> cis-3-Chloro-2-propene-1-ol + Hydrochloric acid [EC 3.8.1.5]. Catalysed by haloalkane dehalogenase (dhaA, K01563).
* cis-3-Chloro-2-propene-1-ol => cis-3-Chloroallyl aldehyde. Reaction R05234: cis-3-Chloro-2-propene-1-ol + NAD+ <=> cis-3-Chloroallyl aldehyde + NADH + H+ [EC 1.1.1.1]. Catalysed by S-(hydroxymethyl)glutathione dehydrogenase / alcohol dehydrogenase (frmA, ADH5, K00121); acetaldehyde dehydrogenase / alcohol dehydrogenase (adhE, K04072); alcohol dehydrogenase, propanol-preferring (adhP, K13953); alcohol dehydrogenase (yiaY, K13954). Genes: human ADH5; budding yeast SFA1, ADH5, ADH3, ADH2, ADH1, ADH4; Arabidopsis AT1G22430, AT1G22440, AT4G22110, AT5G42250, HOT5; E. coli frmA, adhE, adhP, yiaY.
* cis-3-Chloroallyl aldehyde => cis-3-Chloroacrylic acid. Reaction R05238: cis-3-Chloroallyl aldehyde + H2O <=> cis-3-Chloroacrylic acid + 2 H+ [EC 1.2.1.3]. Catalysed by aldehyde dehydrogenase (NAD+) (ALDH, K00128). Genes: human ALDH2, ALDH1B1, ALDH3A2; budding yeast ALD5, HFD1, ALD3, ALD2, ALD4, ALD6; Arabidopsis ALDH2B7, ALDH3H1, ALDH2B4, ALDH22A1, ALDH3I1, ALDH3F1.
* cis-3-Chloroacrylic acid => 3-Oxopropanoate. Reaction R05372: cis-3-Chloroacrylic acid + H2O <=> Hydrochloric acid + 3-Oxopropanoate [EC 3.8.1.-]. Catalysed by cis-3-chloroacrylic acid dehalogenase (cis-caaD, K14421).
* Acetylene => Acetaldehyde. Reaction R05380: Acetaldehyde <=> Acetylene + H2O [EC 4.2.1.112]. Catalysed by acetylene hydratase (ahy, K20625).
* Acetylene => Ethylene. Reaction R05496: Acetylene + Reduced ferredoxin + 2 H+ + ATP + H2O <=> Ethylene + Oxidized ferredoxin + ADP + Orthophosphate [EC 1.18.6.1]. Catalysed by nitrogenase delta subunit (anfG, K00531); nitrogenase molybdenum-iron protein alpha chain (nifD, K02586); nitrogenase iron protein NifH (nifH, K02588); nitrogenase molybdenum-iron protein beta chain (nifK, K02591).
* Ethylene => Ethylene oxide. Reaction R05444: Ethylene + Oxygen + NADH + H+ <=> Ethylene oxide + NAD+ + H2O [EC 1.14.13.69]. Catalysed by alkene monooxygenase alpha subunit (etnC, K22353); alkene monooxygenase beta subunit (etnA, K22354); alkene monooxygenase coupling protein (etnB, K22355); alkene monooxygenase reductase (etnD, K22356); alkene monooxygenase alpha subunit (amoA, K22357); alkene monooxygenase beta subunit (amoE, K22358); alkene monooxygenase gamma subunit (amoB, K22359); alkene monooxygenase ferredoxin subunit (amoC, K22360); alkene monooxygenase effector subunit (amoD, K22361); alkene monooxygenase ferredoxin reductase component (amoF, K22362).
* Ethylene oxide => Acetyl-CoA. Reaction R05351: Ethylene oxide + CoA + NAD+ <=> Acetyl-CoA + NADH + H+ [EC 1.1.1.-].
* Ethylene oxide => Ethylene glycol. Reaction R05842: Ethylene oxide + H2O <=> Ethylene glycol [EC 3.3.2.10]. Catalysed by soluble epoxide hydrolase / lipid-phosphate phosphatase (EPHX2, K08726). Genes: human EPHX2.
* Ethylene oxide => 2-Hydroxyethyl-CoM. Reaction R11897: Ethylene oxide + Coenzyme M <=> 2-Hydroxyethyl-CoM [EC 4.4.1.23]. Catalysed by 2-hydroxypropyl-CoM lyase (etnE, K22363).
* Reaction R11898: 2-Hydroxyethyl-CoM <=> Acetyl-CoA.
* Tetrachloroethene => Trichloroethene. Reaction R05499: Tetrachloroethene + 2 H+ <=> Trichloroethene + Hydrochloric acid [EC 1.21.99.5]. Catalysed by tetrachloroethene reductive dehalogenase (pceA, K21647); tetrachloroethene reductive dehalogenase membrane anchor (pceB, K21648).
* Trichloroethene => trans-1,2-Dichloroethene. Reaction R05500: Trichloroethene + 2 H+ <=> trans-1,2-Dichloroethene + Hydrochloric acid [EC 1.21.99.5]. Catalysed by tetrachloroethene reductive dehalogenase (pceA, K21647); tetrachloroethene reductive dehalogenase membrane anchor (pceB, K21648).
* trans-1,2-Dichloroethene => Vinyl chloride. Reaction R05502: trans-1,2-Dichloroethene + 2 H+ <=> Vinyl chloride + Hydrochloric acid [EC 1.97.1.-].
* Vinyl chloride => Ethylene. Reaction R05498: Vinyl chloride + 2 H+ <=> Ethylene + Hydrochloric acid [EC 1.97.1.-].
* Vinyl chloride => Chloroethylene oxide. Reaction R11901: Vinyl chloride + NADH + H+ + Oxygen <=> Chloroethylene oxide + NAD+ + H2O [EC 1.14.13.69]. Catalysed by alkene monooxygenase alpha subunit (etnC, K22353); alkene monooxygenase beta subunit (etnA, K22354); alkene monooxygenase coupling protein (etnB, K22355); alkene monooxygenase reductase (etnD, K22356); alkene monooxygenase alpha subunit (amoA, K22357); alkene monooxygenase beta subunit (amoE, K22358); alkene monooxygenase gamma subunit (amoB, K22359); alkene monooxygenase ferredoxin subunit (amoC, K22360); alkene monooxygenase effector subunit (amoD, K22361); alkene monooxygenase ferredoxin reductase component (amoF, K22362).
* Chloroethylene oxide => 2-Chloro-2-hydroxyethyl-CoM. Reaction R11899: Chloroethylene oxide + Coenzyme M <=> 2-Chloro-2-hydroxyethyl-CoM [EC 4.4.1.23]. Catalysed by 2-hydroxypropyl-CoM lyase (etnE, K22363).
* Reaction R11900: 2-Chloro-2-hydroxyethyl-CoM <=> Acetyl-CoA.
* Trichloroethene => cis-1,2-Dichloroethene. Reaction R05501: Trichloroethene + 2 H+ <=> cis-1,2-Dichloroethene + Hydrochloric acid [EC 1.21.99.5]. Catalysed by tetrachloroethene reductive dehalogenase (pceA, K21647); tetrachloroethene reductive dehalogenase membrane anchor (pceB, K21648).
* cis-1,2-Dichloroethene => Vinyl chloride. Reaction R05503: cis-1,2-Dichloroethene + 2 H+ <=> Vinyl chloride + Hydrochloric acid [EC 1.97.1.-].
* Trichloroethene => TCE epoxide. Reaction R09141: Trichloroethene + NADH + H+ + Oxygen <=> TCE epoxide + NAD+ + H2O [EC 1.14.13.25, 1.14.13.-]. Enzyme: methane monooxygenase (soluble).
* Reaction R09142: TCE epoxide <=> CO. Non-enzymatic.
* Reaction R09143: TCE epoxide <=> Dichloroacetate. Non-enzymatic.
* Reaction R09144: TCE epoxide <=> Glyoxylate. Non-enzymatic.
* Reaction R09145: TCE epoxide <=> Formate. Non-enzymatic.
* Reaction R09146: Trichloroethene <=> Chloral [EC 1.14.-.-].
* Reaction R09150: Chloral <=> Trichloroacetate [EC 1.1.-.-].
* Trichloroacetate => Oxalate. Reaction R09157: Trichloroacetate + 2 H2O <=> Oxalate + 3 Hydrochloric acid [EC 3.8.1.-].
* Reaction R09158: Trichloroacetate <=> CO2.
* Reaction R09147: Trichloroethene <=> TCE epoxide [EC 1.14.-.-].
* Trichloroethene => Glyoxylate. Reaction R09151: Trichloroethene + Oxygen + H2O + NADH + H+ <=> Glyoxylate + 3 Hydrochloric acid + NAD+ [EC 1.14.12.11]. Catalysed by benzene/toluene/chlorobenzene dioxygenase subunit alpha (todC1, bedC1, K03268); benzene/toluene/chlorobenzene dioxygenase subunit beta (todC2, bedC2, K16268); benzene/toluene/chlorobenzene dioxygenase ferredoxin component (todB, tcbAc, K18089); benzene/toluene/chlorobenzene dioxygenase ferredoxin reductase component (todA, tcbAd, K18090).
* Trichloroethene => Formate. Reaction R09152: Trichloroethene + Oxygen + 2 H2O + NADH + H+ <=> 2 Formate + 3 Hydrochloric acid + NAD+ [EC 1.14.12.11]. Catalysed by benzene/toluene/chlorobenzene dioxygenase subunit alpha (todC1, bedC1, K03268); benzene/toluene/chlorobenzene dioxygenase subunit beta (todC2, bedC2, K16268); benzene/toluene/chlorobenzene dioxygenase ferredoxin component (todB, tcbAc, K18089); benzene/toluene/chlorobenzene dioxygenase ferredoxin reductase component (todA, tcbAd, K18090).
* 1,1,1-Trichloroethane => Trichloroethanol. Reaction R09148: 1,1,1-Trichloroethane + NADH + H+ + Oxygen <=> Trichloroethanol + NAD+ + H2O [EC 1.14.13.25]. Enzyme: methane monooxygenase (soluble).
* Reaction R09149: Trichloroethanol <=> Chloral [EC 1.1.-.-].
* 1,1,1-Trichloroethane => 1,1-Dichloroethane. Reaction R09154: 1,1,1-Trichloroethane <=> 1,1-Dichloroethane + Hydrochloric acid [EC 1.97.1.-].
* 1,1-Dichloroethane => Chloroethane. Reaction R09155: 1,1-Dichloroethane <=> Chloroethane + Hydrochloric acid [EC 1.97.1.-].
* Chloroethane => Acetaldehyde. Reaction R09156: Chloroethane + Oxygen + Reduced acceptor <=> Acetaldehyde + Hydrochloric acid + Acceptor + H2O [EC 1.14.99.39, 1.13.12.-]. Enzyme: ammonia monooxygenase.

Name of this pathway: Chloroalkane and chloroalkene degradation
KEGG reference pathway map00625
Class: Metabolism > Xenobiotics biodegradation and metabolism

Related pathways
* Pyruvate metabolism (map00620)
* Glyoxylate and dicarboxylate metabolism (map00630)
* Methane metabolism (map00680)

Cross-references
* UMBBD: tce tce2 tca atl dcm dce cpr caa

References
* Muller JA et al. Molecular identification of the catabolic vinyl chloride reductase from Dehalococcoides sp. strain VS and its environmental distribution. Appl Environ Microbiol 70:4880-8 (2004) doi:10.1128/AEM.70.8.4880-4888.2004
* Lee PK et al. Reductive dehalogenase gene expression as a biomarker for physiological activity of Dehalococcoides spp. Appl Environ Microbiol 72:6161-8 (2006) doi:10.1128/AEM.01070-06
* Torz M and Beschkov V. Biodegradation of monochloroacetic acid used as a sole carbon and energy source by Xanthobacter autotrophicus GJ10 strain in batch and continuous culture. Biodegradation 16:423-33 (2005) doi:10.1007/s10532-004-3614-8
* Hage JC and Hartmans S. Monooxygenase-mediated 1,2-dichloroethane degradation by Pseudomonas sp. strain DCA1. Appl Environ Microbiol 65:2466-70 (1999) doi:10.1128/AEM.65.6.2466-2470.1999
* Poelarends GJ et al. Degradation of 1,3-dichloropropene by pseudomonas cichorii 170. Appl Environ Microbiol 64:2931-6 (1998) PMID:9687453
* Sun B et al. Microbial dehalorespiration with 1,1,1-trichloroethane. Science 298:1023-5 (2002) doi:10.1126/science.1074675
* Hashimoto A et al. Degradation pathways of trichloroethylene and 1,1,1-trichloroethane by Mycobacterium sp. TA27. Biosci Biotechnol Biochem 66:385-90 (2002) doi:10.1271/bbb.66.385
* Newman LM and Wackett LP. Fate of 2,2,2-trichloroacetaldehyde (chloral hydrate) produced during trichloroethylene oxidation by methanotrophs. Appl Environ Microbiol 57:2399-402 (1991) PMID:1768109
* Newman LM and Wackett LP. Trichloroethylene oxidation by purified toluene 2-monooxygenase: products, kinetics, and turnover-dependent inactivation. J Bacteriol 179:90-6 (1997) PMID:8981984
* PubMed ids linked to this entry: 10347028, 11999413, 12411705, 15294827, 15865156, 16957242, 1768109, 9687453, 8981984
